Relations of Homo sapiens DZIP1 in Comparative Toxicogenomics Database, through Pathway Commons
This database curates links between chemicals and genes. Its gene-to-gene pairs are inferred by rule, often only because both genes are linked to the same chemical, so the cited papers may not show a direct effect.

DZIP1 is affected by Arsenic [PMID 25304211]; CGP 52608 [PMID 28238834]; Resveratrol [PMID 23557933]; aristolochic acid A [PMID 33212167]; azathioprine [PMID 22623647]; benzo[a]pyrene [PMID 27901495]; bisphenol A [PMID 29275510, 31601247]; bisphenol F [PMID 31601247]; cadmium atom [PMID 21120746]; copper(II) sulfate [PMID 19549813]; cyclophosphamide [PMID 17403535]; cyclosporin A [PMID 25562108]; fonofos [PMID 22847954]; fulvestrant [PMID 31601247]; hydroquinone [PMID 31256213]; nickel atom [PMID 24768652, 25583101]; nickel dichloride [PMID 17312168]; parathion [PMID 22847954]; sunitinib [PMID 31533062]; terbufos [PMID 22847954]; valproic acid [PMID 25979313, 28001369, 29154799].
DZIP1 is in a complex with RORA.